EC 1.8.2.2: thiosulfate dehydrogenase (BRENDA) (part 1 of 2)
Reaction: 2 thiosulfate + 2 ferricytochrome c
Synonyms: AFE_0042, Alvin_0091, C8J_0815, enzymes, thiosulfate-oxidizing, oxidase, thiosulfate, Tat pathway signal sequence domain protein, tetrathionate synthase, thiosulfate dehydrogenase, thiosulfate oxidase, thiosulfate-acceptor oxidoreductase, thiosulfate-oxidizing enzyme, TsdA
MetaCyc pathways: thiosulfate oxidation I (to tetrathionate)

Lu, W.P.; Kelly, D.P. Cellular location and partial purification of the 'thiosulphate-oxidizing enzyme' and the 'trithionate hydrolase' from Thiobacillus tepidarius (1988), J. Gen. Microbiol., 134, 877-885.
Organisms: Thermithiobacillus tepidarius
Natural substrates and products: thiosulfate + cytochrome c -> tetrathionate + reduced cytochrome c
Substrates and products: thiosulfate + oxidized acceptor -> tetrathionate + reduced acceptor (ferricyanide or native cytochrome c act as electron acceptors); thiosulfate + oxidized acceptor -> tetrathionate + reduced acceptor (cytochrome c acts as electron acceptor); thiosulfate + oxidized acceptor -> tetrathionate + reduced acceptor (ferricyanide acts as electron acceptor)
KM: 0.004 mM for thiosulfate (with cytochrome c as electron acceptor); 0.11 mM for thiosulfate (with ferricyanide as electron acceptor)
Specific activity: 1 µmol/min/mg (cytoplasm); 2 µmol/min/mg (membrane); 9.6 µmol/min/mg (periplasm); 316 µmol/min/mg (partially purified enzyme)
Localisation: periplasm (at least 73% of the enzyme activity is recovered in the periplasmic fraction)
Subunits: trimer (3 * 45000, SDS-PAGE)
Molecular weight: 45000 Da (3 * 45000, SDS-PAGE); 138000 Da (gel filtration)
Stability: lability of enzyme during purification and storage at -20°C
Storage: 20-30% loss of activity after freezing at -20°C and thawing
Purification: partial, using ion exchange chromatography, gel filtration and hydrophobic interaction chromatography

Kurek, E.J. Properties of an enzymatic complex active in sulfite and thiosulfate oxidation by Rhodotorula sp. (1985), Arch. Microbiol., 143, 277-282.
Organisms: Rhodotorula sp.
Substrates and products: thiosulfate + ferricyanide -> tetrathionate + ferrocyanide; thiosulfate + oxidized acceptor -> tetrathionate + reduced acceptor (ferricyanide or native cytochrome c act as electron acceptors); thiosulfate + oxidized acceptor -> tetrathionate + reduced acceptor (cytochrome c acts as electron acceptor); thiosulfate + oxidized acceptor -> tetrathionate + reduced acceptor (the activity does not couple with mammalian cytochrome c as electron acceptor); thiosulfate + oxidized acceptor -> tetrathionate + reduced acceptor (ferricyanide acts as electron acceptor)
Inhibitors (-): 1,10-phenanthroline (17% inhibition at 5 mM); 2,2'-bipyridyl (not inhibitory at 5 mM); deoxycholate; HgCl2 (100% inhibition at 0.5 mM, 45% inhibition at 0.25 mM and 15% inhibition at 0.1 mM); N-ethylmaleimide (12% inhibition at 1 mM); p-hydroxymercuribenzoate (50% inhibition at 1 mM, 40% inhibition at 0.5 mM and 10% inhibition at 0.1 mM); SO32-
KM: 0.14 mM for thiosulfate (with native cytochrome c as electron acceptor); 0.16 mM for thiosulfate (with ferricyanide as electron acceptor); 0.34 mM for ferricyanide
pH optimum: 7.8
Temperature optimum: 30 °C
Thermal stability: 55 °C (30% decrease of activity after 5 min); 60 °C (50% decrease of activity after 7 min); 100 °C (after 2 min the activity is completely destroyed)
Storage: -20°C, the activity of cell-free extracts is stable for several days in the presence of 20% v/v glycerol, without glycerol most of the activity is lost after 2 days; -20°C, the activity of whole cells is stable for 3 months; 4°C, cell-free extracts lose most of the activity after 2 days even in the presence of glycerol; the activity in cell-free extracts is lost very rapidly after freezing and thawing

Then, J.; Truper, H.G. The role of thiosulfate in sulfur metabolism of Rhodopseudomonas globiformis (1981), Arch. Microbiol., 130, 143-146.
Organisms: Rhodopila globiformis
Substrates and products: thiosulfate + ferricyanide -> tetrathionate + ferrocyanide; thiosulfate + oxidized acceptor -> tetrathionate + reduced acceptor (ferricyanide or native cytochrome c act as electron acceptors); thiosulfate + oxidized acceptor -> tetrathionate + reduced acceptor (cytochrome c acts as electron acceptor); thiosulfate + oxidized acceptor -> tetrathionate + reduced acceptor (the activity does not couple with mammalian cytochrome c as electron acceptor); thiosulfate + oxidized acceptor -> tetrathionate + reduced acceptor (ferricyanide acts as electron acceptor)
KM: 0.62 mM for thiosulfate; 0.9 mM for ferricyanide
Specific activity: 9.13 µmol/min/mg (partially purified enzyme)
Molecular weight: 180000 Da (gel filtration)
pH optimum: 4-6
Purification: partial, using ultracentrifugation, ammonium sulfate fractionation, column chromatography on DEAE-cellulose and gel filtration on Sephacryl S-200

Schook, L.B.; Berk, R.S. Partial purification and characterization of thiosulfate oxidase from Pseudomonas aeruginosa (1979), J. Bacteriol., 140, 306-308.
Organisms: Pseudomonas aeruginosa
Substrates and products: thiosulfate + ferricyanide -> tetrathionate + ferrocyanide; thiosulfate + oxidized acceptor -> tetrathionate + reduced acceptor (ferricyanide or native cytochrome c act as electron acceptors); thiosulfate + oxidized acceptor -> tetrathionate + reduced acceptor (cytochrome c acts as electron acceptor); thiosulfate + oxidized acceptor -> tetrathionate + reduced acceptor (mammalian cytochrome c acts as electron acceptor); thiosulfate + oxidized acceptor -> tetrathionate + reduced acceptor (ferricyanide acts as electron acceptor)
Inhibitors (-): dithionate (18% inhibition at 1 mM, 15% inhibition at 0.1 mM and 0.01 mM); EDTA (13% inhibition at 1 mM, 3% inhibition at 0.1 mM); HgCl2 (37% inhibition at 0.1 mM, 13% inhibition at 0.01 mM); N-ethylmaleimide (40% inhibition at 1 mM, 15% inhibition at 0.1 mM); p-chloromercuribenzoate (47% inhibition at 1 mM, 7% inhibition at 0.1 mM); SO32- (75% inhibition at 1 mM, 48% inhibition at 0.1 mM 33% inhibition at 0.01 mM); SO42- (33% inhibition at 1 mM, 15% inhibition at 0.1 mM, 7% inhibition at 0.01 mM)
KM: 0.67 mM for thiosulfate; 1.1 mM for ferricyanide
pH optimum: 5.5-6.5
pH range: 4.5-9
Temperature optimum: 30-42 °C
Storage: 4°C, 50% loss of activity after 3 days, 75% loss of activity after 14 days
Purification: partial, using ultracentrifugation, ultrafiltration, column chromatography on DEAE-Sephadex A-25 and gel filtration on Sephadex S-200

Fukumori, Y.; Yamanaka, T. A high potential nonheme iron protein (HiPIP)-Linked, thiosulfate-oxidizing enzyme derived from Chromatium vinosum (1979), Curr. Microbiol., 3, 117-120.
Organisms: Allochromatium vinosum
Substrates and products: no activity with: cytochrome c-552, cytochrome c', cytochrome c-553; thiosulfate + ferricyanide -> tetrathionate + ferrocyanide; thiosulfate + high-potential non-heme iron protein <=> tetrathionate + reduced high-potential non-heme iron protein; thiosulfate + oxidized acceptor -> tetrathionate + reduced acceptor (the enzyme rapidly reduces high-potential nonheme iron protein in the presence of thiosulfate); thiosulfate + oxidized acceptor -> tetrathionate + reduced acceptor (horse cytochrome c is a poor electron acceptor); thiosulfate + oxidized acceptor -> tetrathionate + reduced acceptor (cytochrome c acts as electron acceptor); thiosulfate + oxidized acceptor -> tetrathionate + reduced acceptor (cytochrome c of yeast and cytochrome c of tuna act as electron acceptors); thiosulfate + oxidized acceptor -> tetrathionate + reduced acceptor (mammalian cytochrome c acts as electron acceptor); thiosulfate + oxidized acceptor -> tetrathionate + reduced acceptor (ferricyanide is a good electron acceptor); thiosulfate + oxidized acceptor -> tetrathionate + reduced acceptor (ferricyanide acts as electron acceptor)
Inhibitors (-): cyanide (50% inhibition at 1.3 mM); SO32- (50% inhibition at 1.7 mM)
KM: 0.13 mM for high-potential non-heme iron protein; 3.3 mM for ferricyanide
Thermal stability: 100 °C (1 min, complete loss of activity)
Purification: partial

Lu, W.P.; Kelly, D.P. Kinetic and energetic aspects of inorganic sulphur compound oxidation by Thiobacillus tepidarius (1988), J. Gen. Microbiol., 134, 865-876.
Organisms: Thermithiobacillus tepidarius
Substrates and products: thiosulfate + oxidized acceptor -> tetrathionate + reduced acceptor (cytochrome c acts as electron acceptor)
Inhibitors (-): thiocyanate (slightly inhibits)
Localisation: periplasm

Trudinger, P.A. Metabolism of thiosulfate and tetrathionate by heterotrophic bacteria from soil (1967), J. Bacteriol., 93, 550-559.
Organisms: heterotrophic bacterium
Protein: two bacteria designated A-50 and C-3, isolated from percolation units containing garden soil and elemental sulfur, the enzyme system in C-3 is constitutive, but in A-50 it is induced by thiosulfate or tetrathionate
Substrates and products: thiosulfate + oxidized acceptor <=> tetrathionate + reduced acceptor (A-50: once induced to oxidize thiosulfate, also reduces tetrathionate to thiosulfate in the presence of an electron donor such as lactate, the possibility cannot be excluded, that a separate tetrathionate-reducing enzyme is induced); thiosulfate + oxidized acceptor <=> tetrathionate + reduced acceptor (ferricyanide or native cytochrome c act as electron acceptors); thiosulfate + oxidized acceptor <=> tetrathionate + reduced acceptor (cytochrome c acts as electron acceptor); thiosulfate + oxidized acceptor <=> tetrathionate + reduced acceptor (mammalian cytochrome c acts as electron acceptor); thiosulfate + oxidized acceptor <=> tetrathionate + reduced acceptor (ferricyanide acts as electron acceptor)
Inhibitors (-): 2,2'-bipyridyl (not inhibitory); azide (strongly inhibits thiosulfate oxidation by A-50 extracts); Cupferron (strongly inhibits thiosulfate oxidation by A-50 extracts); cyanide (strongly inhibits thiosulfate oxidation by A-50 extracts); diethyldithiocarbamate (slightly inhibits); N-ethylmaleimide (not inhibitory); p-chloromercuribenzoate (not inhibitory); SO32-
pH optimum: 5.2 (thiosulfate + ferricyanide)
Thermal stability: 60 °C (10 min, complete loss of activity, crude extract)
Storage: -20°C, crude extract, 50% loss of activity after 2 months

Suzuki, I. Mechanisms of inorganic oxidation and energy coupling (1974), Annu. Rev. Microbiol., 28, 85-101.
Organisms: Acidithiobacillus ferrooxidans, Thiobacillus thioparus
Natural substrates and products: thiosulfate + cytochrome c -> tetrathionate + reduced cytochrome c [Acidithiobacillus ferrooxidans, Thiobacillus thioparus]
Substrates and products: thiosulfate + oxidized acceptor -> tetrathionate + reduced acceptor (ferricyanide or native cytochrome c act as electron acceptors) [Thiobacillus thioparus]; thiosulfate + oxidized acceptor -> tetrathionate + reduced acceptor (mammalian cytochrome c acts as electron acceptor) [Thiobacillus thioparus]; thiosulfate + oxidized acceptor -> tetrathionate + reduced acceptor (ferricyanide acts as electron acceptor) [Acidithiobacillus ferrooxidans, Thiobacillus thioparus]; thiosulfate + oxidized acceptor -> tetrathionate + reduced acceptor (the enzyme is active only with ferricyanide, not with native or mammalian cytochrome c) [Acidithiobacillus ferrooxidans]
Inhibitors (-): SO32- [Acidithiobacillus ferrooxidans]; SO32- (strongly inhibits, the inhibition is time-dependent and irreversible, 50% inhibition at 0.005 mM in 5 min) [Thiobacillus thioparus]

Trudinger, P.A. Thiosulfate oxidation and cytochromes in Thiobacillus X (1961), Biochem. J., 78, 680-686.
Organisms: Thiobacillus sp., Thiobacillus sp. X
Protein: X [Thiobacillus sp., Thiobacillus sp. X]
Substrates and products: thiosulfate + oxidized acceptor => tetrathionate + reduced acceptor (cytochrome c acts as electron acceptor) [Thiobacillus sp., Thiobacillus sp. X]; thiosulfate + oxidized acceptor => tetrathionate + reduced acceptor (cytochrome 557 becames reduced when mixed with thiosulfate, enzyme and a trace of cytochrome 553.5, the omission of either the enzyme or cytochrome 553.5 prevents this reduction) [Thiobacillus sp., Thiobacillus sp. X]; thiosulfate + oxidized acceptor => tetrathionate + reduced acceptor (mammalian cytochrome c acts as electron acceptor) [Thiobacillus sp., Thiobacillus sp. X]; thiosulfate + oxidized acceptor => tetrathionate + reduced acceptor (cytochrome c553.5 acts as electron acceptor) [Thiobacillus sp., Thiobacillus sp. X]; thiosulfate + oxidized acceptor => tetrathionate + reduced acceptor (ferricyanide acts as electron acceptor) [Thiobacillus sp., Thiobacillus sp. X]
Inhibitors (-): azide (not inhibitory at 10 mM) [Thiobacillus sp.]
pH optimum: 5 (the rate of reduction of cytochrome 553.5 at pH 5 is about 10% of the rate at pH 7) [Thiobacillus sp.]; 7 (for the reduction of cytochrome 553.5) [Thiobacillus sp.]
Thermal stability: 45 °C (3 min, pH 7, complete loss of activity) [Thiobacillus sp.]; 60 °C (enzyme activity completely destroyed after 3 min at pH 7) [Thiobacillus sp.]
Storage: -25°C, 0.02 M phosphate, 40% loss of activity after 2 months [Thiobacillus sp.]

Tuttle, J.H.; Schwartz, J.H.; Whited, G.M. Some properties of thiosulfate-oxidizing enzyme from marine heterotroph 16B (1983), Appl. Environ. Microbiol., 46, 438-445.
Organisms: Pseudomonas sp.
Protein: 16B, marine heterotroph
Substrates and products: thiosulfate + oxidized acceptor -> tetrathionate + reduced acceptor (only native cytochrome c acts as electron acceptor); thiosulfate + oxidized acceptor -> tetrathionate + reduced acceptor (ferricyanide or native cytochrome c act as electron acceptors); thiosulfate + oxidized acceptor -> tetrathionate + reduced acceptor (cytochrome c acts as electron acceptor); thiosulfate + oxidized acceptor -> tetrathionate + reduced acceptor (the activity does not couple with mammalian cytochrome c as electron acceptor); thiosulfate + oxidized acceptor -> tetrathionate + reduced acceptor (ferricyanide acts as electron acceptor)
KM: temperature dependency of Km; 1.57 mM for thiosulfate (pH 6.1-6.3, 30°C)
Specific activity: 11.38 µmol/min/mg (purified enzyme)
pH optimum: no definite pH-optimum
Temperature optimum: 30 °C
Thermal stability: 100 °C (after 1 min the activity is completely destroyed)
Storage: -20°C, 36% loss of activity after 9 days; 4°C, stable, 2 days
Purification: partial, using ion-exchange chromatography and calcium phosphate gel treatment

Hall, M.R.; Berk, R.S. Thiosulfate oxidase from an Alcaligenes grown on mercaptosuccinate (1972), Can. J. Microbiol., 18, 235-245.
Organisms: Alcaligenes sp.
Substrates and products: NAD+, methylene blue, 2,6-dichlorophenol indophenol; no activity with FAD; thiosulfate + oxidized acceptor -> tetrathionate + reduced acceptor (strictly specific for thiosulfate); thiosulfate + oxidized acceptor -> tetrathionate + reduced acceptor (ferricyanide or native cytochrome c act as electron acceptors); thiosulfate + oxidized acceptor -> tetrathionate + reduced acceptor (cytochrome c acts as electron acceptor); thiosulfate + oxidized acceptor -> tetrathionate + reduced acceptor (ferricyanide acts as electron acceptor)
Inhibitors (-): EDTA (18% inhibition at 1 mM and 46% inhibition at 20 mM); HgCl2 (100% inhibition at 1 mM); N-ethylmaleimide (78% inhibition at 1 mM); p-chloromercuribenzoate (90% inhibition at 1 mM); SO32- (62% inhibition at 3 mM)
Specific activity: specific activities in crude cell-free extracts of mercaptosuccinate-grown Alcaligenes under a variety of nutritional conditions; 6010 µmol/min/mg
Molecular weight: 90000 Da (gel filtration)
pH optimum: 5 (below, using ferricyanide as electron acceptor); 7.2-7.6 (cytochrome c as electron acceptor)
pH range: 5-9
Temperature optimum: 40 °C
Temperature range: 22-48 °C (about 50% of activity maximum at 22°C and 48°C)
Thermal stability: 25 °C (30 min, 7% loss of activity); 45 °C (30 min, complete loss of activity)
Storage: 4°C, purified enzyme, 10% loss of activity after 24 h, completely inactive after 7 days; frozen, 0.05 M phosphate buffer, pH 6.2, stable for at least 90 days
Purification: using MnCl2 precipitation, treatment with calcium phosphate gel, and successive column chromatography on DEAE-Sephadex and Sephadex G-150

Lyric, R.M.; Suzuki, I. Enzymes involved in the metabolism of thiosulfate by Thiobacillus thioparus. 3. Properties of thiosulfate-oxidizing enzyme and proposed pathway of thiosulfate oxidation (1970), Can. J. Biochem., 48, 355-363.
Organisms: Thiobacillus thioparus
Substrates and products: NAD+, methylene blue, 2,6-dichlorophenol indophenol; no activity with: NADP+, O2; thiosulfate + oxidized acceptor -> tetrathionate + reduced acceptor (cytochrome c of yeast is a poor electron acceptor); thiosulfate + oxidized acceptor -> tetrathionate + reduced acceptor (horse cytochrome c is a poor electron acceptor); thiosulfate + oxidized acceptor -> tetrathionate + reduced acceptor (cytochrome c acts as electron acceptor); thiosulfate + oxidized acceptor -> tetrathionate + reduced acceptor (ferricyanide is a much better electron acceptor than cytochrome c); thiosulfate + oxidized acceptor -> tetrathionate + reduced acceptor (ferricyanide acts as electron acceptor)
Metals and ions: Iron (enzyme contains 2 mol of non-heme iron)
Inhibitors (-): 2,2'-bipyridyl (50% inhibition at 1 mM, a 60 min incubation period is necessary to potentiate the inhibition); EDTA (44% inhibition at 10 mM, a 15 min incubation period is necessary to potentiate the inhibition); HgCl2 (100% inhibition at 0.5 mM); N-ethylmaleimide (100% inhibition at 1 mM, a 15 min incubation period is necessary to potentiate the inhibition); p-chloromercuribenzoate (72.8% inhibition at 1 mM); SO32- (50% inhibition at 0.005 mM , time-dependent inhibition, irreversible)
KM: 0.005 mM for thiosulfate (cytochrome c as electron acceptor); 0.1 mM for thiosulfate (ferricyanide as electron acceptor)
Specific activity: 146.1 µmol/min/mg
Molecular weight: 115000 Da (sucrose density gradient method)
pH optimum: 5 (below, using ferricyanide as electron acceptor); 6.5 (broad, with cytochrome c as electron acceptor)
pH range: 5.5-8.8 (little change in activity between)
Thermal stability: 4 °C (6 h, 10% loss of activity, 50% loss of activity after 5 days); 55 °C (5 min, stable); 60 °C (5 min, 50% loss of activity); 100 °C (1 min, complete loss of activity)
Storage: -20°C, the ability of the enzyme to couple with cytochrome c decreases during storage; 4°C, 10% loss of activity after 6 h and 50% loss of activity after 5 days; frozen, stable, indefinitely as measured by ferricyanide reduction
Purification: using sonication, column chromatography on DEAE-cellulose, pH-adjustment to 4.5 and calcium phosphate gel treatment

Silver, M.; Lundgren, D.G. The thiosulfate-oxidizing enzyme of Ferrobacillus ferrooxidans (Thiobacillus ferrooxidans) (1968), Can. J. Biochem., 46, 1215-1220.
Organisms: Acidithiobacillus ferrooxidans
Substrates and products: thiosulfate + oxidized acceptor => tetrathionate + reduced acceptor (the activity does not couple with mammalian cytochrome c as electron acceptor); thiosulfate + oxidized acceptor => tetrathionate + reduced acceptor (ferricyanide acts as electron acceptor); thiosulfate + oxidized acceptor => tetrathionate + reduced acceptor (the enzyme is active only with ferricyanide, not with native or mammalian cytochrome c)
Inhibitors (-): azide (60% inhibition at 10 mM); cyanide (28.9% inhibition at 10 mM); HgCl2 (73.3% inhibition at 1 mM)
KM: 0.9 mM for thiosulfate
pH optimum: 5
pH stability: 4 (unstable below)
Thermal stability: 100 °C (complete loss of activity)
Storage: -20°C, little loss of activity after 2 months; diluted enzyme loses 10-15% of the activity each time it is frozen and thawed
Purification: using heat-treatment, 5-17% ethanol precipitation and CM-cellulose treatment

Meulenberg, R.; Pronk, J.T.; Hazeu, W.; van Dijken, J.P.; Frank, J.; Bos, P.; Kuenen, J.G. Purification and partial characterization of thiosulfate dehydrogenase from Thiobacillus acidophilus (1993), J. Gen. Microbiol., 139, 2033-2039.
Organisms: Acidiphilium acidophilum
Substrates and products: no activity with: pyrrolo-quinoline quinone, methyl- or benzyl viologen, methylthiazol tetrazolium bromide; NAD+, methylene blue, 2,6-dichlorophenol indophenol; no activity with: NADP+, O2; thiosulfate + oxidized acceptor -> tetrathionate + reduced acceptor (phenazine methosulfate and phenazine ethosulfate assayed in the presence of dichlorophenolindophenol and Thialhalivibrio versutus cytochrome c550 support low, but significant enzyme activities); thiosulfate + oxidized acceptor -> tetrathionate + reduced acceptor (mammalian cytochrome c acts as electron acceptor); thiosulfate + oxidized acceptor -> tetrathionate + reduced acceptor (Wurster's blue can also serve as electron acceptor); thiosulfate + oxidized acceptor -> tetrathionate + reduced acceptor (ferricyanide is a good electron acceptor); thiosulfate + oxidized acceptor -> tetrathionate + reduced acceptor (ferricyanide acts as electron acceptor)
Cofactors: heme c (5.3 mole per mol of native enzyme, made up of two different c-553 hemes, present in both subunit types)
Inhibitors (-): azide (63% inhibition at 0.5 mM); EDTA (not inhibitory); N-ethylmaleimide (not inhibitory); Na2SeO3 (39% inhibition at 0.5 mM); Na2SeO4 (51% inhibition at 5 mM); p-chloromercuribenzoate (32% inhibition at 0.1 mM); SO32- (100% inhibition at 0.5 mM)
KM: 0.54 mM for thiosulfate (at pH 7)
kcat: 8500 s-1 for thiosulfate (at pH 7); 250000 s-1 for thiosulfate (at least, at pH 3)
Specific activity: 4925 µmol/min/mg (purified enzyme)
Subunits: heterotetramer (2 * 24000 + 2 * 20000, SDS-PAGE, both subunits contain c553-type heme)
Molecular weight: 20000 Da (2 * 24000 + 2 * 20000, SDS-PAGE, both subunits contain c553-type heme); 24000 Da (2 * 24000 + 2 * 20000, SDS-PAGE, both subunits contain c553-type heme); 102000 Da (gel filtration)
pH optimum: 3 (purified enzyme)
pH stability: 2 (unstable below)
Thermal stability: 20% decrease of activity in 2 h and 60% decrease of activity in 7 h; 30 °C (50% decrease of activity in 2 h)
Storage: frozen, stable for at least 3 months
Purification: using ammonium sulfate precipitation, hydrophobic interaction chromatography, anion-exchange chromatography and gel filtration

Kelly, D.P.; Wood, A.P. Enzymes involved in microbiological oxidation of thiosulfate and polythionates (1994), Methods Enzymol., 243, 501-510.
Organisms: Acidiphilium acidophilum, Halothiobacillus neapolitanus, Thermithiobacillus tepidarius
Cofactors: heme c (5.3 mole per mol of native enzyme, made up of two different c-553 hemes, present in both subunit types) [Acidiphilium acidophilum]
Localisation: periplasm [Thermithiobacillus tepidarius]
Subunits: heterotetramer (2 * 24000 + 2 * 20000, SDS-PAGE, both subunits contain c553-type heme) [Acidiphilium acidophilum]; trimer (3 * 45000, SDS-PAGE) [Thermithiobacillus tepidarius]
Molecular weight: 20000 Da (2 * 24000 + 2 * 20000, SDS-PAGE, both subunits contain c553-type heme) [Acidiphilium acidophilum]; 24000 Da (2 * 24000 + 2 * 20000, SDS-PAGE, both subunits contain c553-type heme) [Acidiphilium acidophilum]; 45000 Da (3 * 45000, SDS-PAGE) [Thermithiobacillus tepidarius]; 102000 Da [Acidiphilium acidophilum]; 138000 Da [Thermithiobacillus tepidarius]
pH optimum: 4.5 [Halothiobacillus neapolitanus, Thermithiobacillus tepidarius]
Purification: partial, using ion exchange chromatography, gel filtration and hydrophobic interaction chromatography [Thermithiobacillus tepidarius]; using ammonium sulfate precipitation, hydrophobic interaction chromatography, anion-exchange chromatography and gel filtration [Acidiphilium acidophilum]

Visser, J.M.; De Jong, G.A.H.; Robertson, L.A.; Kuenen, J.G. Purification and characterization of a periplasmic thiosulfate dehydrogenase from the obligately autotrophic Thiobacillus sp. W5 (1996), Arch. Microbiol., 166, 372-378.
Organisms: Thiobacillus sp., Thiobacillus sp. W5
Protein: W5 [Thiobacillus sp., Thiobacillus sp. W5]
Substrates and products: no activity with: benzyl viologen, 2,6-dichloroindophenol, 2,6-dichloroindophenol with phenazine methosulfate, 2,6-dichloroindophenol with phenazine ethosulfate, horse heart cytochrome c with phenazine methosulfate, horse heart cytochrome c with phenazine ethosulfate [Thiobacillus sp., Thiobacillus sp. W5]; NAD+, methylene blue, 2,6-dichlorophenol indophenol [Thiobacillus sp., Thiobacillus sp. W5]; thiosulfate + oxidized acceptor -> tetrathionate + reduced acceptor (strictly specific for thiosulfate) [Thiobacillus sp., Thiobacillus sp. W5]; thiosulfate + oxidized acceptor -> tetrathionate + reduced acceptor (the activity does not couple with mammalian cytochrome c as electron acceptor) [Thiobacillus sp., Thiobacillus sp. W5]; thiosulfate + oxidized acceptor -> tetrathionate + reduced acceptor (ferricyanide acts as electron acceptor) [Thiobacillus sp., Thiobacillus sp. W5]
Cofactors: heme c (4 mol per mol of enzyme, present in both subunit types) [Thiobacillus sp.]
Inhibitors (-): cyanide (not inhibitory) [Thiobacillus sp.]; EDTA (not inhibitory) [Thiobacillus sp.]; N-ethylmaleimide (not inhibitory) [Thiobacillus sp.]; Na2SeO3 (it inhibits the oxidation of thiosulfate by whole cells) [Thiobacillus sp.]; SO32- (inhibits at concentrations above 0.05 mM, the sulfite inhibition of thiosulfate oxidation by whole cells is very similar to the inhibition pattern of the enzyme) [Thiobacillus sp.]
Ki: 0.03 mM for Na2SeO3 (it is possible that selenite blocks access to the thiosulfate dehydrogenase or has an inhibiting effect on the respiratory chain itself) [Thiobacillus sp.]; 0.3 mM for SO32- (sulfite resembles the sulfonate part of thiosulfate and might, therefore, block the active site of the enzyme) [Thiobacillus sp.]
KM: 0.12 mM for thiosulfate (at pH 7.5) [Thiobacillus sp.]
kcat: 2300 s-1 for thiosulfate [Thiobacillus sp.]
Specific activity: 1149 µmol/min/mg (purified enzyme) [Thiobacillus sp.]
Localisation: periplasm (at least 73% of the enzyme activity is recovered in the periplasmic fraction) [Thiobacillus sp.]
Subunits: heterotetramer (2 * 33000 + 2 * 27000, SDS-PAGE) [Thiobacillus sp.]
Molecular weight: 27000 Da (2 * 33000 + 2 * 27000, SDS-PAGE) [Thiobacillus sp.]; 33000 Da (2 * 33000 + 2 * 27000, SDS-PAGE) [Thiobacillus sp.]; 120000 Da (gel filtration) [Thiobacillus sp.]
pH optimum: 5.5 [Thiobacillus sp.]
Purification: using chromatography on Phenyl-Sepharose column and Mono Q column, gel filtration on Superdex 200 and column chromatography on Phenyl Superose [Thiobacillus sp.]

Janiczek, O.; Pokorna, B.; Zemanova, J.; Mandl, M. Use of immobilized cytochrome c as a ligand for affinity chromatography of thiosulfate dehydrogenase from Acidithiobacillus ferrooxidans (2005), J. Biotechnol., 117, 293-298.
Organisms: Acidithiobacillus ferrooxidans, Acidithiobacillus ferrooxidans CCM 4253
Substrates and products: thiosulfate + ferricyanide -> tetrathionate + ferrocyanide [Acidithiobacillus ferrooxidans, Acidithiobacillus ferrooxidans CCM 4253]
Purification: affinity chromatography with immobilized cytochrome c [Acidithiobacillus ferrooxidans]

Sorokin, D.Y.; Tourova, T.P.; Muyzer, G. Oxidation of thiosulfate to tetrathionate by an haloarchaeon isolated from hypersaline habitat (2005), Extremophiles, 9, 501-504.
Organisms: halophilic bacterium
Protein: extremely halophilic, neutrophilic archaeon
Natural substrates and products: thiosulfate + ferricytochrome c -> tetrathionate + ferrocytochrome c
Cofactors: Ferricytochrome
Activators (+): Cl-
Localisation: membrane
Names used: tetrathionate synthase; thiosulfate dehydrogenase

Hensen, D.; Sperling, D.; Trueper, H.G.; Brune, D.C.; Dahl, C. Thiosulphate oxidation in the phototrophic sulphur bacterium Allochromatium vinosum (2006), Mol. Microbiol., 62, 794-810.
Organisms: Allochromatium vinosum
Natural substrates and products: thiosulfate + ferricytochrome c -> tetrathionate + ferrocytochrome c
Substrates and products: thiosulfate + ferricyanide => tetrathionate + ferrocyanide (activity assay)
Cofactors: cytochrome c
Inhibitors (-): Sulphite
kcat: 11000 s-1 for thiosulfate; 17000 s-1 for ferricyanide
Localisation: periplasm
Subunits: monomer
Molecular weight: 30000 Da (determined by gel filtration)
pH optimum: 4.25 (activity assay)
Temperature optimum: 25 °C (activity assay)
pI: 4.2 (determined by chromatofocussing)
Purification: using a Phenyl-Sepharose, a DEAE Sephacel and a Macroprep ceramic hydroxyapatite type I, and a Mono Q column
Names used: thiosulfate dehydrogenase

Janiczek, O.; Zemanova, J.; Mandl, M. Purification and some properties of thiosulfate dehydrogenase from Acidithiobacillus ferrooxidans (2007), Prep. Biochem. Biotechnol., 37, 101-111.
Organisms: Acidithiobacillus ferrooxidans
Inhibitors (-): diethyldicarbonate; reagents selective for arginine, cysteine and tryptophane have no effect on enzyme activity
Subunits: tetramer (4 * 45000, SDS-PAGE)
Molecular weight: 45000 Da (4 * 45000, SDS-PAGE)
pH optimum: 3
pI: 8.3

Dam, B.; Mandal, S.; Ghosh, W.; Das Gupta, S.K.; Roy, P. The S4-intermediate pathway for the oxidation of thiosulfate by the chemolithoautotroph Tetrathiobacter kashmirensis and inhibition of tetrathionate oxidation by sulfite (2007), Res. Microbiol., 158, 330-338.
Organisms: Advenella mimigardefordensis
Substrates and products: thiosulfate + ferricyanide -> tetrathionate + ferrocyanide
Localisation: cytoplasm; periplasm (major portion of the total thiosulfate dehydrogenase activity is localized in the periplasmic fraction)

Kikumoto, M.; Nogami, S.; Kanao, T.; Takada, J.; Kamimura, K. Tetrathionate-forming thiosulfate dehydrogenase from the acidophilic, chemolithoautotrophic bacterium Acidithiobacillus ferrooxidans (2013), Appl. Environ. Microbiol., 79, 113-120.
Organisms: Acidithiobacillus ferrooxidans
Protein: AFE_0042 (B7J3E3)
Substrates and products: 2 thiosulfate + 2 ferricyanide -> tetrathionate + 2 ferrocyanide (no catalytic activity below 4 mM thiosulfate. Enzyme catalyzes the formation of 1 mol of tetrathionate from 2 mol of thiosulfate); no substrates: sulfite, ubiquinone and horse heart cytochrome c
Cofactors: no cofactor: heme
Activators (+): sulfite (2 mM, 1.6fold stimulation. Inhibitory at higher concentrations, almost complete inhibition at 10 mM)
Inhibitors (-): sulfate (200 mM, about 60% reduction in activity); sulfite (2 mM, 1.6fold stimulation. Inhibitory at higher concentrations, almost complete inhibition at 10 mM)
KM: 8 mM for thiosulfate (recombinant protein, pH 2.5, 50°C); 15 mM for thiosulfate (native protein, pH 2.5, 50°C)
Specific activity: 4.16 µmol/min/mg (pH 2.5, 40°C, recombinant protein); 6.5 µmol/min/mg (native protein, pH 2.5, 50°C)
Function: metabolism (enzyme activity is detected in strains grown on tetrathionate or sulfur, but no activity is detected in ferrous iron-grown cells)
Post-translational modification: proteolytic modification (sequence contains a signal peptide of 37 amino acids)
Subunits: x * 25000, SDS-PAGE, x * 25796, calculated, mature protein
Molecular weight: 25000 Da (x * 25000, SDS-PAGE, x * 25796, calculated, mature protein); 25796 Da (x * 25000, SDS-PAGE, x * 25796, calculated, mature protein)
pH optimum: 2.5
Temperature optimum: 50 °C (recombinant protein); 70 °C (native protein)
pI: 6.2 (calculated, mature protein)
Cloning: expression in Escherichia coli
Purification: partial
Names used: AFE_0042 (locus name); Tat pathway signal sequence domain protein